L-methionine biosynthesis via salvage pathway in Heliobacterium modesticaldum (strain ATCC 51547 / Ice1)

Class: Amino-acid biosynthesis

Sub-pathway: L-methionine from S-methyl-5-thio-alpha-D-ribose 1-phosphate
Step 1 of 6: Methylthioribose-1-phosphate isomerase, gene mtnA (Helmi_21080), UniProt B0TH58, EC 5.3.1.23
  5-(methylsulfanyl)-alpha-D-ribose 1-phosphate = 5-(methylsulfanyl)-D-ribulose 1-phosphate [RHEA:19989]
  Evidence for the pathway: by sequence model
